Organism: Escherichia coli (strain ATCC 8739 / DSM 1576 / NBRC 3972 / NCIMB 8545 / WDCM 00012 / Crooks)

Sub-pathway: adenosylcobalamin from cob(II)yrinate a,c-diamide
Step 7 of 7: Adenosylcobinamide-GDP ribazoletransferase, gene cobS (EcolC_1636), UniProt B1IZQ8, EC 2.7.8.26
  alpha-ribazole + adenosylcob(III)inamide-GDP = adenosylcob(III)alamin + GMP + H(+) [RHEA:16049]
  alpha-ribazole 5'-phosphate + adenosylcob(III)inamide-GDP = adenosylcob(III)alamin 5'-phosphate + GMP + H(+) [RHEA:23560]
  Cofactors: Mg(2+)
  Location: Cell inner membrane; Multi-pass membrane protein
  Evidence for the pathway: by sequence model

Sub-pathway: precorrin-2 from uroporphyrinogen III
Step 1 of 1: Siroheme synthase, gene cysG (EcolC_0344), UniProt B1IP96, EC 2.1.1.107, 1.3.1.76, 4.99.1.4
  uroporphyrinogen III + 2 S-adenosyl-L-methionine = precorrin-2 + 2 S-adenosyl-L-homocysteine + H(+) [RHEA:32459]
  precorrin-2 + NAD(+) = sirohydrochlorin + NADH + 2 H(+) [RHEA:15613]
  siroheme + 2 H(+) = sirohydrochlorin + Fe(2+) [RHEA:24360]
  Function: Multifunctional enzyme that catalyzes the SAM-dependent methylations of uroporphyrinogen III at position C-2 and C-7 to form precorrin-2 via precorrin-1. Then it catalyzes the NAD-dependent ring dehydrogenation of precorrin-2 to yield sirohydrochlorin. Finally, it catalyzes the ferrochelation of sirohydrochlorin to yield siroheme.
  Evidence for the pathway: by sequence model

Sub-pathway: sirohydrochlorin from precorrin-2
Step 1 of 1: Siroheme synthase, gene cysG (EcolC_0344), UniProt B1IP96, EC 2.1.1.107, 1.3.1.76, 4.99.1.4
  uroporphyrinogen III + 2 S-adenosyl-L-methionine = precorrin-2 + 2 S-adenosyl-L-homocysteine + H(+) [RHEA:32459]
  precorrin-2 + NAD(+) = sirohydrochlorin + NADH + 2 H(+) [RHEA:15613]
  siroheme + 2 H(+) = sirohydrochlorin + Fe(2+) [RHEA:24360]
  Function: Multifunctional enzyme that catalyzes the SAM-dependent methylations of uroporphyrinogen III at position C-2 and C-7 to form precorrin-2 via precorrin-1. Then it catalyzes the NAD-dependent ring dehydrogenation of precorrin-2 to yield sirohydrochlorin. Finally, it catalyzes the ferrochelation of sirohydrochlorin to yield siroheme.
  Evidence for the pathway: by sequence model

Pathway: adenosylcobalamin biosynthesis (cofactor biosynthesis) in Escherichia coli (strain ATCC 8739 / DSM 1576 / NBRC 3972 / NCIMB 8545 / WDCM 00012 / Crooks).
